Disease: Asparagine synthetase deficiency
KEGG disease H01386
Category: Inherited metabolic disorder

Asparagine synthetase deficiency is an autosomal recessive disorder characterized by congenital microcephaly, intellectual disability, progressive cerebral atrophy, and intractable seizures. Recessive mutations in the ASNS gene, encoding asparagine synthetase which catalyzes the synthesis of asparagine from glutamine and aspartate, are responsible for this syndrome.

Genes:
- ASNS (asparagine synthetase (glutamine-hydrolyzing))

Pathways:
- Alanine, aspartate and glutamate metabolism (hsa00250)

Classification:
- Human diseases in ICD-11 classification > 05 Endocrine, nutritional or metabolic diseases > Metabolic disorders > Inborn errors of metabolism > 5C50  Inborn errors of amino acid or other organic acid metabolism

Cross-references:
- ICD-11: 5C50.Y
- MeSH: D000592
- OMIM: 615574

References:
- Ruzzo EK et al. Deficiency of asparagine synthetase causes congenital microcephaly and a progressive form of encephalopathy. Neuron 80:429-41 (2013) doi:10.1016/j.neuron.2013.08.013
